EC 3.1.4.55: phosphoribosyl 1,2-cyclic phosphate phosphodiesterase

Class: Hydrolases (EC 3.-.-.-) > Acting on ester bonds (EC 3.1.-.-) > Phosphoric diester hydrolases (EC 3.1.4.-)
Reaction catalysed:
- alpha-D-ribose 1,2-cyclic phosphate 5-phosphate + H2O = alpha-D-ribose 1,5-bisphosphate + H(+)
Rhea reactions: alpha-D-ribose 1,2-cyclic phosphate 5-phosphate + H2O = alpha-D-ribose 1,5-bisphosphate + H(+) (RHEA:34795)
Comments:
- Isolated from the bacterium Escherichia coli, where it participates in the degradation of methylphosphonate.
Cofactors recorded on its proteins: Mn(2+) (1), Zn(2+) (1)

Swiss-Prot proteins (1 in 1 organisms):
- Escherichia coli (strain K12): phnP (P16692)
